# hsa-miR-4769-5p

Organism: Mus musculus
Source: miRTarBase
Content: experimentally tested microRNA to target interactions; genes are those of the organism named

Weak evidence from HITS-CLIP聽, PMID 24038734 (1):
Slc35e2
